(3R)-11-cis-3-hydroxyretinal (cpd24299) in ModelSEED biochemistry

formula C20H28O2, charge 0, mass 300.0; SMILES CC1=C(/C=C/C(C)=C/C=C\C(C)=C\C=O)C(C)(C)C[C@H](O)C1; InChIKey QPRQNCDEPWLQRO-NIKQCJNBSA-N

Synonyms: (3R)-3-hydroxy-11-cis-retinal

MetaCyc CPD-14329

Formed in:
- 2 NADH + 2 O2 + 2 H+ + Zeaxanthin => 2 H2O + 2 NAD + (3R)-11-cis-3-hydroxyretinal + (3R)-all-trans-3-hydroxyretinal (rxn23613, EC 1.14.13.-)
- O2 + Zeaxanthin => (3R)-11-cis-3-hydroxyretinal + (3R)-all-trans-3-hydroxyretinal (rxn48366)
Consumed in:
- (3R)-11-cis-3-hydroxyretinal + Retinoid-binding-proteins <=> H2O + 3R-11-cis-3-hydroxyretinal-RBPs (rxn23614)
- (3R)-11-cis-3-hydroxyretinal + Retinoid-binding-proteins <=> 3R-11-cis-3-hydroxyretinal-RBPs (rxn47579)